Organism: Saccharomyces cerevisiae S288C
Source: YMDB

Proteins
Pheromone alpha factor receptor (STE2, YFL026W, D6VTK4); Cyclin-dependent kinase 1 (CDC28, YBR160W, P00546); Pheromone a factor receptor (STE3, YKL178C, P06783); Serine/threonine-protein kinase STE7 (STE7, YDL159W, P06784); Cell division control protein 24 (CDC24, YAL041W, P11433); Nuclear fusion protein FUS1 (FUS1, YCL027W, P11710); Pheromone receptor transcription factor (MCM1, YMR043W, P11746); Protein SST2 (SST2, YLR452C, P11972); Barrierpepsin (BAR1, YIL015W, P12630); Protein STE12 (STE12, YHR084W, P13574); Mitogen-activated protein kinase FUS3 (FUS3, YBL016W, P16892); Guanine nucleotide-binding protein subunit beta (STE4, YOR212W, P18851); Guanine nucleotide-binding protein subunit gamma (STE18, YJR086W, P18852); Cell division control protein 42 (CDC42, YLR229C, P19073); G1/S-specific cyclin CLN1 (CLN1, YMR199W, P20437); G1/S-specific cyclin CLN2 (CLN2, YPL256C, P20438); Cyclin-dependent kinase inhibitor FAR1 (FAR1, YJL157C, P21268); Casein kinase I homolog 1 (YCK1, YHR135C, P23291); Casein kinase I homolog 2 (YCK2, YNL154C, P23292); Serine/threonine-protein kinase STE11 (STE11, YLR362W, P23561); Protein STE50 (STE50, YCL032W, P25344); Tyrosine-protein phosphatase 2 (PTP2, YOR208W, P29461); Mating factor alpha-2 (MF(ALPHA)2, YGL089C, P32435); GTPase-activating protein BEM3 (BEM3, YPL115C, P32873); Protein STE5 (STE5, YDR103W, P32917); Mating hormone A-factor 1 (MFA1, YDR461W, P34165); Tyrosine-protein phosphatase MSG5 (MSG5, YNL053W, P38590); Rho-type GTPase-activating protein 1 (RGA1, YOR127W, P39083); E3 ubiquitin-protein ligase RSP5 (RSP5, YER125W, P39940); GTPase-activating protein BEM2/IPL2 (BEM2, YER155C, P39960); Tyrosine-protein phosphatase 3 (PTP3, YER075C, P40048); BNI1-related protein 1 (BNR1, YIL159W, P40450); Protein BNI1 (BNI1, YNL271C, P41832); Serine/threonine-protein kinase CLA4 (CLA4, YNL298W, P48562); Down-regulator of invasive growth 1 (DIG1, YPL049C, Q03063); Down-regulator of invasive growth 2 (DIG2, YDR480W, Q03373); Serine/threonine-protein kinase STE20 (STE20, YHL007C, Q03497); Rho-type GTPase-activating protein 2 (RGA2, YDR379W, Q06407)

Metabolites
phosphate

Pathway: Stress-activated signalling pathways: pheromone stress test 1 (PW012843)